Organism: Mus musculus
Source: iPTMnet
Note: the organism is that of the substrates

Substrates (phosphorylation sites) (15):
- Abcf1 (ATP-binding cassette, sub-family F member 1): S107 (UniProt); S138 (UniProt); PMID 15345747
- Bmal1 (basic helix-loop-helix ARNT like 1): S97 (UniProt); PMID 19330005
- Cetn4 (centrin 4): T134 (UniProt); PMID 18269917
- Dcx (doublecortin): S265 (UniProt); PMID 22807455
- Ddit3 (DNA-damage inducible transcript 3): S14 (UniProt); S15 (UniProt); S30 (UniProt); S31 (UniProt); PMID 12876286
- Eef1d (eukaryotic translation elongation factor 1 delta): S162 (UniProt); PMID 17242355
- Fmr1 (fragile X messenger ribonucleoprotein 1): S499 (UniProt); PMID 14570712
- Klf1 (Kruppel-like transcription factor 1 (erythroid)): T23 (UniProt); PMID 9722526
- Mef2c (myocyte enhancer factor 2C): S59 (UniProt); PMID 8663403
- Musk (muscle, skeletal, receptor tyrosine kinase): S680 (UniProt); S697 (UniProt); PMID 16818610
- Nfe2l1 (nuclear factor, erythroid derived 2,-like 1): S497 (UniProt); PMID 23816881
- Nolc1 (nucleolar and coiled-body phosphoprotein 1): S89 (UniProt); S92 (UniProt); PMID 17873058
- Odc1 (ornithine decarboxylase, structural 1): S303 (UniProt); PMID 2026163
- Pten (phosphatase and tensin homolog): S370 (UniProt); PMID 20940307
- Unc119 (unc-119 lipid binding chaperone): S37 (UniProt); S39 (UniProt); S41 (UniProt); PMID 17242355, 21183079

Enzyme: CK2
